# C8y-C8y:N1a+*-*+O1a:C8x+C8x-C8x+C8x; C8y-C8y:N1a+*-*+O1a:C8x+C8y-C8x+C8y; C8y-C8y:N1a+*-*+O1a:C8x+C8y-C8x+C8y
KEGG reaction class RC02113 (atom-type changes at the reaction centre, the different atoms and the matched atoms)

[Substrate-product pairs]
* 2,4,6-Triaminotoluene / 2,4,6-Trihydroxytoluene

[Reactions]
* 2,4,6-Triaminotoluene <=> 2,4,6-Trihydroxytoluene (R08040)
